Pathway figure: Role of TRAFs in TCR-, costimulatory receptor-, and cytokine receptor-associated signaling pathways controlling TFH differentiation
Paper: Role of TRAFs in Signaling Pathways Controlling T Follicular Helper Cell Differentiation and T Cell-Dependent Antibody Responses. Christophe Pedros, et al. Front Immunol. 2018;9:2412. PMC6204373, F1
Candidate Homo sapiens genes, from OCR of the figure and alias matching: ICOS, CD28, IFNR, TBK1, STAT1, IL21R, STAT3, IL7R, BCL6, CXCR5, TRAF6, TRAF5, TRAF2, TRAF1, TRAF3

Caption: Role of TRAFs in TCR-, costimulatory receptor-, and cytokine receptor-associated signaling pathways controlling TFH differentiation. TFH differentiation depends on a variety of signals received through the TCR, costimulatory receptors of the Ig superfamily (yellow boxes), costimulatory proteins of the TNF receptor superfamily (orange boxes), and cytokine receptors (blue boxes). TRAF1, −2, −3, and −6 regulate TCR signals but TRAF3 activation depends on additional CD28 signaling. TRAF2 contributes to activation of the canonical NF-κB pathway that is critical for TFH differentiation. CD28 and ICOS plays a key role in TFH differentiation and can both activate PI3K. PI3K activation by ICOS is critical for TFH differentiation as compared to CD28-induced PI3K signals. Recently, we revealed that the TANK-binding kinase TBK1 functions downstream of ICOS to promote TFH differentiation. TRAFs are not recruited to ICOS but the presence of a TRAF-like motif in the intracellular tail of ICOS bypasses the need for TRAFs to recruit TBK1. The TNFR family members OX40, GITR, and 4-1BB signal through TRAFs and also contribute to TFH differentiation. TRAF2 is involved in recruitment and activation of PI3K by OX40. TRAF2 and−5 promote NF-κB pathway activation downstream OX40 and GITR while TRAF1 and−2 associate with 4-1BB to promote this pathway. TRAF3 plays a regulatory role in OX40 signaling. Signals through type 1 IFN, IL-6, and IL-21 receptors converge through STAT1 activation, positively regulating TFH differentiation. Signaling through IL-6, IL-21, and IL-27 receptors activates STAT3 to promote TFH differentiation. TRAF2 and−5 can both inhibit IL-6 mediated activation of STAT3. STAT5, a negative regulator of TFH differentiation, can be activated by signals through the IL-2 and IL-7 receptors. TRAF3 and−6 both negatively regulate IL-2R-induced signaling. Finally, TRAF6 is involved in the suppression of IL-2 production in the presence of TGF-β and, thus, could indirectly promote early TFH differentiation by limiting signals received through the IL-2R.
